HDAC9-MEF2C complex
Homo sapiens, CORUM

HDAC9 and HDAC9a interact with and repress MEF2-mediated transcription (PMID: 11535832). HDAC9 is a class II HDAC and has several alternatively spliced isoforms. The longest of the HDAC9 isoforms contains 1,011 aa. The isoform, designated HDAC9a, is 132 aa shorter at the C terminus than HDAC9. Both HDAC9 and HDAC9a interact with MEF2C, repress MEF2-mediated transcription, and possess deacetylase activity (PMID: 11535832).

Functions: histone deacetylase activity; histone deacetylase binding; negative regulation of DNA-templated transcription
Disease: Overexpression of HDAC9 has been linked to poor prognosis of oral squamous cell carcinoma by targeting MEF-2D and repressing expression of MEF-2-dependent genes (PMID: 31105874).
Drugs: HDAC9 and HDAC9a and are sensitive to inhibition by Trichostatin A (TSA) and suberoylanilide hydroxamic acid / vorinostat (PMID: 11535832).
Cell line: HEK293 cells
Purification: western blot; flag tag
Reference: PMID 11535832

Subunits (2):
- MEF2C (myocyte enhancer factor 2C): Myocyte-specific enhancer factor 2C
- HDAC9 (histone deacetylase 9): Histone deacetylase 9
